MNXR152980: reaction in the MetaNetX namespace

Reaction: S-adenosyl-L-homocysteine (MNXM1102167) + Menaquinone 6 (MNXM727390) = S-adenosyl-L-methionine (MNXM1363767) + 2-Demethylmenaquinone 6 (MNXM6065)
Not balanced or not checked.
Compounds:
- S-adenosyl-L-homocysteine (MNXM1102167; chebi:57856), C14H20N6O5S, charge 0, SMILES NC1=NC=NC2=C1N=CN2[C@@H]1O[C@H](CSCC[C@H]([NH3+])C(=O)[O-])[C@@H](O)[C@H]1O
- Menaquinone 6 (MNXM727390; biggM:mqn6)
- S-adenosyl-L-methionine (MNXM1363767; chebi:59789), C15H23N6O5S, charge 1, SMILES C[S+](CC[C@H]([NH3+])C(=O)[O-])C[C@H]1O[C@@H](N2C=NC3=C2N=CN=C3N)[C@H](O)[C@@H]1O
- 2-Demethylmenaquinone 6 (MNXM6065; biggM:2dmmq6)

The same reaction in each source database:
- BiGG AMMQT6: S-Adenosyl-L-homocysteine + H+ + Menaquinone 6 = S-Adenosyl-L-methionine + 2-Demethylmenaquinone 6
